# hsa-miR-6762-5p

Organism: Homo sapiens
Source: miRTarBase
Content: experimentally tested microRNA to target interactions; genes are those of the organism named

Weak evidence from HITS-CLIP, PMID 19536157 (7):
- THBS2 (thrombospondin 2)
- PIGO (phosphatidylinositol glycan anchor biosynthesis class O)
- ACIN1 (apoptotic chromatin condensation inducer 1)
- TOM1 (target of myb1 membrane trafficking protein)
- MVK (mevalonate kinase)
- EIF1AD (eukaryotic translation initiation factor 1A domain containing)
- RPTN (repetin)

Weak evidence from HITS-CLIP, PMID 23313552 (3):
ZBTB46, ITPRIPL2, SLC39A1

Weak evidence from HITS-CLIP, PMID 23824327 (9):
- AMER1 (APC membrane recruitment protein 1)
- BCL9L (BCL9 like)
- DNMBP (dynamin binding protein)
- FBXO21 (F-box protein 21)
- NKX2-3 (NK2 homeobox 3)
- PAK4 (p21 (RAC1) activated kinase 4)
- PER1 (period circadian regulator 1)
- PHLDA3 (pleckstrin homology like domain family A member 3)
- SH3BP2 (SH3 domain binding protein 2)

Weak evidence from PAR-CLIP, PMID 20371350 (4):
- NIBAN2 (niban apoptosis regulator 2)
- RBM23 (RNA binding motif protein 23)
- CCNB1 (cyclin B1)
- RHOA (ras homolog family member A)

Weak evidence from PAR-CLIP, PMID 21572407 (1):
TJAP1

Weak evidence from PAR-CLIP, PMID 22012620 (2):
ANKRD13C-DT OSBPL5

Weak evidence from PAR-CLIP, PMID 22100165 (1):
- SELENON (selenoprotein N)

Weak evidence from PAR-CLIP, PMID 22291592 (4):
ADAMTS14 DPY19L1 LDLRAD2 TAGLN

Weak evidence from PAR-CLIP, PMID 23446348 (2):
ANKRD52, HNRNPA0

Weak evidence from PAR-CLIP, PMID 23592263 (14):
- BICDL1 (BICD family like cargo adaptor 1)
- COX10 (cytochrome c oxidase assembly factor heme A:farnesyltransferase COX10)
- DDI2 (DDI proteasomal shuttling factor 2)
- GATAD2A (GATA zinc finger domain containing 2A)
- KDELR1 (KDEL endoplasmic reticulum protein retention receptor 1)
- NKX2-2 (NK2 homeobox 2)
- NOC2L (NOC2 like nucleolar associated transcriptional repressor)
- PPP1R11 (protein phosphatase 1 regulatory inhibitor subunit 11)
- RAD50 (RAD50 double strand break repair protein)
- SEMA7A (semaphorin 7A (JohnMiltonHagen blood group))
- TBC1D28 (TBC1 domain family member 28)
- TECPR2 (tectonin beta-propeller repeat containing 2)
- TMEM254 (transmembrane protein 254)
- WFIKKN2 (WAP, follistatin/kazal, immunoglobulin, kunitz and netrin domain containing 2)

Weak evidence from PAR-CLIP, PMID 23708386 (2):
SSTR3, TMEM179

Weak evidence from PAR-CLIP, PMID 24398324 (1):
TXNIP

Weak evidence from PAR-CLIP, PMID 26701625 (15):
BAP1 COLGALT1 CTXN1 DOT1L EPHA2 FKBP8 GRAMD1B HDGF MAP2K3 NUP62 RNF40 SEMA6B SMYD5 TOMM40 U2AF2

Weak evidence from PAR-CLIP, PMID 27292025 (2):
ALDH6A1 DNMT3A
